Organism: Pseudomonas aeruginosa PAO1
Source: PAMDB

## Proteins
Inositol-1-monophosphatase (suhB, PA3818); Triosephosphate isomerase (tpiA, PA4748)

## Metabolites
Acetyl-CoA; D-Glyceraldehyde 3-phosphate; D-Myo-inositol (1)-monophosphate; D-Myo-inositol 4-phosphate; Dihydroxyacetone phosphate; Inositol; Malonic semialdehyde; Myo-inositol 1-phosphate; Myoinositol; Phosphate; Water

Pathway: Inositol phosphate metabolism (pae00562)